Solute carrier family 12 member 3 (SLC12A3, UniProt P55017)

Organism: Homo sapiens

Transport
Chloride ion: Extracellular Space => Cytosol; Sodium: Extracellular Space => Cytosol; transporter in Cell Membrane

Regulation
Chlorothiazide inhibits (-) Solute carrier family 12 member 3
Polythiazide inhibits (-) Solute carrier family 12 member 3
Methyclothiazide inhibits (-) Solute carrier family 12 member 3

Function
Electrically silent transporter system. Mediates sodium and chloride reabsorption